# H3-3A
Type: protein
Organism: Homo sapiens
Identifier: P84243
Protein name: Histone H3.3

Curated causal relations that act on it:
1. CBX1 (Chromobox protein homolog 1) up-regulates the activity of H3-3A by binding; target modified by methylation:Lys10.
  Evidence (PMID 19111658; Homo sapiens): A core characteristic of heterochromatin is its association with heterochromatin protein 1 (HP1) proteins, a highly conserved family of chromosomal proteins that bind to di- and trimethylated H3K9 via a conserved N-terminal domain called the chromodomain (CD) HP1 proteins are a highly conserved family of eukaryotic proteins that bind to methylated histone H3 lysine 9 (H3K9) and are required for heterochromatic gene silencing.
2. CBX3 (Chromobox protein homolog 3) up-regulates the activity of H3-3A by binding; target modified by methylation:Lys10.
  Evidence (PMID 19111658; Homo sapiens): A core characteristic of heterochromatin is its association with heterochromatin protein 1 (HP1) proteins, a highly conserved family of chromosomal proteins that bind to di- and trimethylated H3K9 via a conserved N-terminal domain called the chromodomain (CD) HP1 proteins are a highly conserved family of eukaryotic proteins that bind to methylated histone H3 lysine 9 (H3K9) and are required for heterochromatic gene silencing.
3. CBX5 (Chromobox protein homolog 5) up-regulates the activity of H3-3A by binding; target modified by methylation:Lys10.
  Evidence (PMID 19111658; Homo sapiens): A core characteristic of heterochromatin is its association with heterochromatin protein 1 (HP1) proteins, a highly conserved family of chromosomal proteins that bind to di- and trimethylated H3K9 via a conserved N-terminal domain called the chromodomain (CD) HP1 proteins are a highly conserved family of eukaryotic proteins that bind to methylated histone H3 lysine 9 (H3K9) and are required for heterochromatic gene silencing.
4. HIRA complex 1 (complex: HIRA, UBN1, CABIN1) stabilizes H3-3A by binding.
  Evidence (PMID 30285846; Homo sapiens): H3.3 is an ancient and conserved H3 variant and plays essential roles in transcriptional regulation. HIRA complex, which is composed of HIRA, UBN1 or UBN2, and Cabin1, is a H3.3 specific chaperone complex. In this study, we demonstrate that the UBN1 or UBN2 subunit is mainly responsible for specific recognition and direct binding of H3.3 by the HIRA complex.
5. HIRA complex 2 (complex: HIRA, UBN2, CABIN1) stabilizes H3-3A by binding.
  Evidence (PMID 30285846; Homo sapiens): H3.3 is an ancient and conserved H3 variant and plays essential roles in transcriptional regulation. HIRA complex, which is composed of HIRA, UBN1 or UBN2, and Cabin1, is a H3.3 specific chaperone complex. In this study, we demonstrate that the UBN1 or UBN2 subunit is mainly responsible for specific recognition and direct binding of H3.3 by the HIRA complex.
6. ZMYND11 (Zinc finger MYND domain-containing protein 11) up-regulates the activity of H3-3A by binding; target modified by methylation:Lys38.
  Evidence (PMID 24675531): We found that full-length BS69 specifically interacted with H3K36me3 in native nucleosome co-immunoprecipitation (co-IP) experiments. We propose that BS69 specifically associates with H3K36me3-enriched chromatin through the PWWP domain, which facilitates the recruitment of MYND-bound transcription and chromatin remodeling factors including EZH2, HDAC1, Brg1 and E2F6 to target gene loci, thereby repressing target gene transcription.
7. SIRT7 (NAD-dependent protein deacetylase sirtuin-7) up-regulates the activity of H3-3A by deacetylation at Lys38 (PSTGGVKkPHRYRPG), Lys37 (APSTGGVkKPHRYRP), Lys19 (TGGKAPRkQLATKAA).
  Evidence (PMID 30653310): Besides confirming the previously reported histone H3K18 deacylation activity, our results revealed that SIRT7 has an astonishingly high activity to catalyze deacylation of H3K36 and is also catalytically active to deacylate H3K37.
  Evidence (PMID 22722849): SIRT7 links H3K18 deacetylation to maintenance of oncogenic transformation. Genome-wide binding studies reveal that SIRT7 binds to promoters of a specific set of gene targets, where it deacetylates H3K18Ac and promotes transcriptional repression.
8. KDM1A (Lysine-specific histone demethylase 1A) up-regulates the activity of H3-3A by demethylation at Lys5 (kQTARKST).
  Evidence (PMID 15620353; Homo sapiens, HeLa cell): Here, we provide evidence that LSD1 (KIAA0601), a nuclear homolog of amine oxidases, functions as a histone demethylase and transcriptional corepressor. LSD1 specifically demethylates histone H3 lysine 4, which is linked to active transcription.
9. KDM3A (Lysine-specific demethylase 3A) up-regulates the activity of H3-3A by demethylation at Lys10 (RTKQTARkSTGGKAP).
  Evidence (PMID 16603237; Homo sapiens): Using a biochemical assay coupled with chromatography, we have purified a JmjC domain-containing protein, JHDM2A, which specifically demethylates mono- and dimethyl-H3K9.
10. KDM5A (Lysine-specific demethylase 5A) up-regulates the activity of H3-3A by demethylation at Lys5 (kQTARKST).
  Evidence (PMID 30246379; Homo sapiens): KDM5 subfamily is capable of removing tri‐ and di‐ methyl marks from lysine 4 on histone H3 (H3K4). Depending on the methylation site, its effect on transcription can be either activating or repressing.
11. KDM5B (Lysine-specific demethylase 5B) up-regulates the activity of H3-3A by demethylation at Lys5 (kQTARKST).
  Evidence (PMID 30246379; Homo sapiens): KDM5 subfamily is capable of removing tri‐ and di‐ methyl marks from lysine 4 on histone H3 (H3K4). Depending on the methylation site, its effect on transcription can be either activating or repressing.
12. KDM5D (Lysine-specific demethylase 5D) up-regulates the activity of H3-3A by demethylation at Lys5 (kQTARKST).
  Evidence (PMID 30246379; Homo sapiens): KDM5 subfamily is capable of removing tri‐ and di‐ methyl marks from lysine 4 on histone H3 (H3K4). Depending on the methylation site, its effect on transcription can be either activating or repressing.
13. P2RY2 (P2Y purinoceptor 2) up-regulates the activity of H3-3A by demethylation at Lys5 (kQTARKST).
  Evidence (PMID 30246379; Homo sapiens): KDM5 subfamily is capable of removing tri‐ and di‐ methyl marks from lysine 4 on histone H3 (H3K4). Depending on the methylation site, its effect on transcription can be either activating or repressing.
14. PHF2 (Lysine-specific demethylase PHF2) up-regulates the activity of H3-3A by demethylation at Lys5 (kQTARKST).
  Evidence (PMID 21532585; Homo sapiens, HEK-293 cell): PHF2, a jmjC demethylase, is enzymatically inactive by itself, but becomes an active H3K9Me2 demethylase through PKA-mediated phosphorylation. This modification leads to targeting of the PHF2–ARID5B complex to its target promoters, where it removes the repressive H3K9Me2 mark.
15. SETD5 (Histone-lysine N-methyltransferase SETD5) up-regulates the activity of H3-3A by methylation at Lys37 (APSTGGVkKPHRYRP).
  Evidence (PMID 31515109; in vitro): SETD5 Exhibits Intrinsic Methyltransferase Activity on H3K36. This assay showed that SETD5 has specific histone methyltransferase activity toward K36 but not for other residues such as K4 and K27 (Figure 8B). we revealed that SETD5 is endowed with H3K36 methyltransferase, which is necessary for RNA elongation and processing and, ultimately, correct gene transcription.
16. SETDB2 (Histone-lysine N-methyltransferase SETDB2) up-regulates the activity of H3-3A by methylation at Lys 10 (RTKQTARkSTGGKAP).
  Evidence (PMID 20404330; Homo sapiens, HEK-293 cell): Here, we have characterized a previously undescribed member of the histone H3K9 methyltransferase family named CLLD8 (or SETDB2 or KMT1F). This protein contributes to the trimethylation of both interspersed repetitive elements and centromere-associated repeats and participates in the recruitment of heterochromatin protein 1 to centromeres. Methylation of histone H3 at lysine 9 (H3K9) has emerged as an important player in the formation of heterochromatin, chromatin condensation, and transcriptional repression.
17. AURKB (Aurora kinase B) up-regulates the activity of H3-3A by phosphorylation at Ser11 (TKQTARKsTGGKAPR).
  Evidence (PMID 14583461; Homo sapiens; Ser 11 phosphorylation of H3 is either activatory and inhibitory as promotes DNA condensation (activatory) and induce transcription (inhibitory).): Phosphorylation at ser-11 (h3s10ph) by aurkb is crucial for chromosome condensation and cell-cycle progression during mitosis and meiosis. Phosphorylation at ser-11 (h3s10ph) by aurkb is crucial for chromosome condensation and cell-cycle progression during mitosis and meiosis.
  Evidence (PMID 12588998; Homo sapiens; Ser 11 phosphorylation of H3 is either activatory and inhibitory as promotes DNA condensation (activatory) and induce transcription (inhibitory).): Phosphorylation at ser-11 (h3s10ph) by aurkb is crucial for chromosome condensation and cell-cycle progression during mitosis and meiosis. Phosphorylation at ser-11 (h3s10ph) by aurkb is crucial for chromosome condensation and cell-cycle progression during mitosis and meiosis.
  Evidence (PMID 10464286; Homo sapiens; Ser 11 phosphorylation of H3 is either activatory and inhibitory as promotes DNA condensation (activatory) and induce transcription (inhibitory).): Phosphorylation at ser-11 (h3s10ph) by aurkb is crucial for chromosome condensation and cell-cycle progression during mitosis and meiosis.
18. PRKACA (cAMP-dependent protein kinase catalytic subunit alpha) up-regulates the activity of H3-3A by phosphorylation at Ser11 (TKQTARKsTGGKAPR).
  Evidence (PMID 10464286; Homo sapiens; Ser 11 phosphorylation of H3 is either activatory and inhibitory as promotes DNA condensation (activatory) and induce transcription (inhibitory).): Identification of a novel phosphorylation site on histone h3 coupled with mitotic chromosome condensation.
19. RPS6KA5 (Ribosomal protein S6 kinase alpha-5) up-regulates the activity of H3-3A by phosphorylation at Ser11 (TKQTARKsTGGKAPR).
  Evidence (PMID 18508628; Homo sapiens; Ser 11 phosphorylation of H3 is either activatory and inhibitory as promotes DNA condensation (activatory) and induce transcription (inhibitory).): In addition to ser10, msk was also found to phosphorylate a second site on h3, ser28 (75). It should be noted that while both ser10 and ser28 in h3 are extensively phosphorylated during mitosis, this is independent of msks and is catalysed by aurora kinases. In contrast, msks only phosphorylate a small proportion of the total cellular histone h3 in response to mitogens or stress. The spatial distribution of ser10 and ser28 phosphorylation is very tightly regulated in cells. In vitro, msk1 will phosphorylate one histone h3 molecule on both ser10 and ser28. Surprisingly it has been shown that in cells msk phosphorylates either ser10 or ser28 but not both on individual nucleosomes.
20. CHD2 (ATP-dependent chromatin remodeler CHD2) up-regulates the quantity of H3-3A by relocalization.
  Evidence (PMID 26895424; Homo sapiens): Non-homologous end-joining (NHEJ) is the dominant DSB repair pathway in human cells, but our understanding of how it operates in chromatin is limited. Here, we define a mechanism that plays a crucial role in regulating NHEJ in chromatin. This mechanism is initiated by DNA damage-associated poly(ADP-ribose) polymerase 1 (PARP1), which recruits the chromatin remodeler CHD2 through a poly(ADP-ribose)-binding domain. CHD2 in turn triggers rapid chromatin expansion and the deposition of histone variant H3.3 at sites of DNA damage.
21. SLBP (Histone RNA hairpin-binding protein) increases the expression of H3-3A by translation regulation.
  Evidence (PMID 19155325; Homo sapiens, U2-OS cell): Synthesis of mature histone mRNA requires only a single processing reaction: an endonucleolytic cleavage between a conserved stem-loop and a purine-rich downstream element to form the 3' end. The stem-loop binding protein (SLBP) is required for processing, and following processing, histone mRNA is transported to the cytoplasm, where SLBP participates in translation of the histone mRNA We used radiolabeled probes generated by PCR targeting the open reading frame (ORF) to detect histones H2A, H2B, H3, H4, and H1 and used 7SK snRNA as a loading control (Fig. 2A). The abundance of histone H2A, H2B, H3, and H4 mRNAs is reduced to 37% to 70% of control levels in the SLBP knockdown cells when compared to the C2 control.
22. UNII-XH2662798I (chemical) down-regulates H3-3A (indirect).
  Evidence (PMID 20068082; Homo sapiens): Pf-00477736 also significantly enhances docetaxel efficacy in vitro and in vivo, in association with decreased cdc25c cytoplasmic phosphorylation (ser216) and histone h3 phosphorylation (ser10)(42).
23. CBP/p300 (complex: EP300, CREBBP) down-regulates the activity of H3-3A by acetylation at Lys28 (LATKAARkSAPSTGG).
  Evidence (PMID 21131905; Homo sapiens; Acetlyation of H3 causes transcriptional activation, thus has an inhibitory role on H3): These results highlight the substrate and site specificities of hats in cells, demonstrate the distinct roles of gcn5/pcaf- and cbp/p300-mediated histone acetylations in gene activation, and suggest an important role of cbp/p300-mediated h3k18/27ac in nr-dependent transcription.
24. EP300 (Histone acetyltransferase p300) down-regulates the activity of H3-3A by acetylation at Lys28 (LATKAARkSAPSTGG); acting in CBP/p300.
  Evidence (PMID 21131905; Homo sapiens; Acetlyation of H3 causes transcriptional activation, thus has an inhibitory role on H3): These results highlight the substrate and site specificities of hats in cells, demonstrate the distinct roles of gcn5/pcaf- and cbp/p300-mediated histone acetylations in gene activation, and suggest an important role of cbp/p300-mediated h3k18/27ac in nr-dependent transcription.
25. KAT2A (Histone acetyltransferase KAT2A) down-regulates the activity of H3-3A by acetylation at Lys10 (RTKQTARkSTGGKAP), Lys15 (ARKSTGGkAPRKQLA); acting in SAGA complex.
  Evidence (PMID 34811519; Homo sapiens; Acetlyation of H3 causes transcriptional activation, thus has an inhibitory role on H3): The HAT module within the SAGA and ADA complexes acetylates histone H3, mainly on residues K9 and K14.
26. KAT2B (Histone acetyltransferase KAT2B) down-regulates the activity of H3-3A by acetylation at Lys15 (ARKSTGGkAPRKQLA), Lys10 (RTKQTARkSTGGKAP); acting in SAGA complex.
  Evidence (PMID 34811519; Homo sapiens; Acetlyation of H3 causes transcriptional activation, thus has an inhibitory role on H3): The HAT module within the SAGA and ADA complexes acetylates histone H3, mainly on residues K9 and K14.
27. SAGA complex (complex: ATXN7, SUPT3H, TADA3, TAF5L, SUPT7L, TAF10, ATXN7L3, TAF1A, TAF12, TAF9, TAF2, TAF8, TADA2B, SUPT20H, KAT2A, KAT2B, TADA1, SGF29, ENY2, USP22, TRRAP, TAF6L) down-regulates the activity of H3-3A by acetylation at Lys10 (RTKQTARkSTGGKAP), Lys15 (ARKSTGGkAPRKQLA).
  Evidence (PMID 34811519; Homo sapiens; Acetlyation of H3 causes transcriptional activation, thus has an inhibitory role on H3): The HAT module within the SAGA and ADA complexes acetylates histone H3, mainly on residues K9 and K14.
28. BAZ2B (Bromodomain adjacent to zinc finger domain protein 2B) down-regulates the activity of H3-3A by binding; target modified by acetylation:Lys15.
  Evidence (PMID 31999386; Homo sapiens): The BAZ2B bromodomain has been shown to bind to acetylated H3K14 (H3K14ac), whose presence at promoter regions is generally associated with gene activation. This suggests a potential role for BAZ2B in transcriptional activation.
29. Sin3B_complex (complex: SIN3B, HDAC1, PHF12, MORF4L1) down-regulates the activity of H3-3A by binding.
  Evidence (PMID 21041482; Homo sapiens): We report here the identification of a mammalian complex containing the corepressor Sin3B, the histone deacetylase HDAC1, Mrg15, and the PHD finger-containing Pf1 and show that this complex plays important roles in regulation of transcription. Sin3B, Pf1, Mrg15, and HDAC1 associate within a stable complex that binds H3K4me3/H3K36me3-enriched nucleosomes. We identify mammalian Pf1, a PHD finger protein, as a homologue of Rco1, and show that all four components, Sin3B, HDAC1, Mrg15, and Pf1, can form a stable complex, which is recruited downstream of the transcriptional start site through complex interactions with histones. these results indicate that the Pf1/Sin3B-containing complex is recruited at discrete sites within actively transcribed loci, likely through its interaction with H3K4me3/H3K36me3-enriched chromatin.
30. JMJD1C (Jumonji domain-containing protein 1C) down-regulates the activity of H3-3A by demethylation at Lys10 (RTKQTARkSTGGKAP).
  Evidence (PMID 32034158; Homo sapiens): We now determine that JMJD1C is recruited by USF-1 to various lipogenic genes for H3K9 demethylation to enhance chromatin accessibility in the fed state.
31. KDM3B (Lysine-specific demethylase 3B) down-regulates the activity of H3-3A by demethylation at Lys10 (RTKQTARkSTGGKAP).
  Evidence (PMID 16603237; Chlorocebus aethiops): We have purified a JmjC domain-containing protein, JHDM2A, which specifically demethylates mono- and dimethyl-H3K9. JHDM2A exhibits hormone-dependent recruitment to androgen-receptor target genes, resulting in H3K9 demethylation and transcriptional activation. Thus, our work identifies a histone demethylase and links its function to hormone-dependent transcriptional activation.
32. KDM4C (Lysine-specific demethylase 4C) down-regulates the activity of H3-3A by demethylation at Lys37 (APSTGGVkKPHRYRP), Lys10 (RTKQTARkSTGGKAP).
  Evidence (PMID 29207681; Homo sapiens): As one member of the Jumonji-C histone demethylase family, JMJD2C has the ability to demethylate tri- or di-methylated histone 3 and 2 in either K9 (lysine residue 9) or K36 (lysine residue 36) sites by an oxidative reaction, thereby affecting heterochromatin formation, genomic imprinting, X-chromosome inactivation, and transcriptional regulation of genes.JMJD2C has been proved to be a demethylase for H3K9 methylation, in the manner of catalyzing the demethylation of H3K9me3/me2 (the known repressive markers of gene regulation), a histone mark found in heterochromatin associated with euchromatic transcriptional silencing and heterochromatin formation
33. PHF2 (Lysine-specific demethylase PHF2) down-regulates the activity of H3-3A by demethylation at Lys10 (RTKQTARkSTGGKAP).
  Evidence (PMID 21532585; Homo sapiens): PHF2, a jmjC demethylase, is enzymatically inactive by itself, but becomes an active H3K9Me2 demethylase through PKA-mediated phosphorylation. This modification leads to targeting of the PHF2–ARID5B complex to its target promoters, where it removes the repressive H3K9Me2 mark.
34. MLL1 complex (complex: KMT2A, MLL/SET subcomplex) down-regulates the activity of H3-3A by methylation at Lys5 (kQTARKST).
  Evidence (PMID 24680668; Homo sapiens): Dimethylation of h3k4 requires a sub-complex including wrad (wdr5, rbbp5, ash2l, and dpy-30), which binds to each set1 family member forming a minimal corecomplexthat is required for multiple lysine methylation.
35. MLL2 complex (complex: KMT2D, MLL/SET subcomplex) down-regulates the activity of H3-3A by methylation at Lys5 (kQTARKST).
  Evidence (PMID 24680668; Homo sapiens): Dimethylation of h3k4 requires a sub-complex including wrad (wdr5, rbbp5, ash2l, and dpy-30), which binds to each set1 family member forming a minimal corecomplexthat is required for multiple lysine methylation.
36. MLL3 complex (complex: KMT2C, MLL/SET subcomplex) down-regulates the activity of H3-3A by methylation at Lys5 (kQTARKST).
  Evidence (PMID 34156443; Homo sapiens): MLL3/KMT2C and MLL4/KMT2D are two paralogous histone modifiers that belong to the SET1/MLL (also named COMPASS) family of lysine methyltransferases and play critical roles in enhancer-regulated gene activation. MLL3 and MLL4 form identical multi-protein complexes for modifying mono-methylation of histone H3 lysine 4 (H3K4) at enhancers, which together with the p300/CBP-mediated H3K27 acetylation can generate an active enhancer landscape for long-range target gene activation.
37. SETD1B (Histone-lysine N-methyltransferase SETD1B) down-regulates the activity of H3-3A by methylation at Lys5 (kQTARKST).
  Evidence (PMID 32546568; Homo sapiens): SETD1B encodes a lysine-specific methyltransferase that assists in transcriptional activation of genes by depositing H3K4 methyl marks.
38. Set1-Ash2 HMT complex (complex: SETD1A, WDR5, ASH2L) down-regulates the activity of H3-3A by methylation at Lys5 (kQTARKST).
  Evidence (PMID 12670868; Homo sapiens, HeLa cell): The Set1/Ash2 HMT methylates histone H3 at Lys 4 (K4), but not if the neighboring K9 residue is already methylated.
39. AKT (protein family: AKT1, AKT2, AKT3) down-regulates the activity of H3-3A by phosphorylation at Ser11 (TKQTARKsTGGKAPR).
  Evidence (PMID 12588998; Homo sapiens; Ser 11 phosphorylation of H3 is either activatory and inhibitory as promotes DNA condensation (activatory) and induce transcription (inhibitory).): Additionally, active akt1 kinase strongly phosphorylates histone h3 at serine 10 in vitro
40. AKT1 (RAC-alpha serine/threonine-protein kinase) down-regulates the activity of H3-3A by phosphorylation at Ser11 (TKQTARKsTGGKAPR).
  Evidence (PMID 12588998; Homo sapiens; Ser 11 phosphorylation of H3 is either activatory and inhibitory as promotes DNA condensation (activatory) and induce transcription (inhibitory).): Additionally, active akt1 kinase strongly phosphorylates histone h3 at serine 10 in vitro
41. CDK8 (Cyclin-dependent kinase 8) down-regulates the activity of H3-3A by phosphorylation at Ser11 (TKQTARKsTGGKAPR).
  Evidence (PMID 18418385; Ser 11 phosphorylation of H3 is either activatory and inhibitory as promotes DNA condensation (activatory) and induce transcription (inhibitory).): However, within T/G-Mediator, cdk8 phosphorylates serine-10 on histone H3, which in turn stimulates H3K14 acetylation by GCN5L within the complex. Tandem phosphoacetylation of H3 correlates with transcriptional activation, and ChIP assays demonstrate co-occupancy of T/G-Mediator components at several activated genes in vivo.
42. CHEK1 (Serine/threonine-protein kinase Chk1) down-regulates the activity of H3-3A by phosphorylation at Thr12 (KQTARKStGGKAPRK).
  Evidence (PMID 18243098; Homo sapiens): We identify chk1 as the kinase responsible for h3-t11 phosphorylation. H3-t11 phosphorylation occurs throughout the cell cycle and is chk1 dependent in vivo.Phosphorylation at thr-12 (h3t11ph) by pkn1 is a specific tag for epigenetic transcriptional activation that promotes demethylation of lys-10 (h3k9me) by kdm4c/jmjd2c.
43. CKM complex (complex: CCNC, CDK8, MED13L, MED12, MED13) down-regulates the activity of H3-3A by phosphorylation at Ser11 (TKQTARKsTGGKAPR).
  Evidence (PMID 18418385; Ser 11 phosphorylation of H3 is either activatory and inhibitory as promotes DNA condensation (activatory) and induce transcription (inhibitory).): However, within T/G-Mediator, cdk8 phosphorylates serine-10 on histone H3, which in turn stimulates H3K14 acetylation by GCN5L within the complex. Tandem phosphoacetylation of H3 correlates with transcriptional activation, and ChIP assays demonstrate co-occupancy of T/G-Mediator components at several activated genes in vivo.
44. ERK1/2 (protein family: MAPK3, MAPK1) down-regulates the activity of H3-3A by phosphorylation at Ser29 (ATKAARKsAPSTGGV).
  Evidence (PMID 11278789; Homo sapiens; Ser 27 (29) phosphorylation of H3 isinhibitory as induces transcription.): In the present study, ERK1, ERK2, or p38 kinase strongly phosphorylated H3 at serine 28 in vitro. JNK1 or JNK2 was able also to phosphorylate H3 at serine 28 in vitro but to a lesser degree. Histone H3 phosphorylation is related closely to chromatin remodeling and chromosome condensation. H3 phosphorylation at serine 28 is coupled with mitotic chromosome condensation in diverse mammalian cell lines.
45. FYN (Tyrosine-protein kinase Fyn) down-regulates the activity of H3-3A by phosphorylation at Ser11 (TKQTARKsTGGKAPR).
  Evidence (PMID 15537652; Homo sapiens; Ser 11 phosphorylation of H3 is either activatory and inhibitory as promotes DNA condensation (activatory) and induce transcription (inhibitory).): Here we provide evidence that fyn kinase, a member of the src kinase family, is involved in the uvb-induced phosphorylation of histone h3 at serine 10
46. RPS6K (protein family: RPS6KA5, RPS6KA4, RPS6KA3, RPS6KA2, RPS6KA1) down-regulates the activity of H3-3A by phosphorylation at Ser11 (TKQTARKsTGGKAPR).
  Evidence (PMID 10464286; Homo sapiens; Ser 11 phosphorylation of H3 is either activatory and inhibitory as promotes DNA condensation (activatory) and induce transcription (inhibitory).): Phosphorylation at ser-11 (h3s10ph) by rps6ka4 and rps6ka5 is important during interphase because it enables the transcription of genes following external stimulation, like mitogens, stress, growth factors or uv irradiation and result in the activation of genes, such as c-fos and c-jun.
  Evidence (PMID 14625384; Homo sapiens; Ser 11 phosphorylation of H3 is either activatory and inhibitory as promotes DNA condensation (activatory) and induce transcription (inhibitory).): Phosphorylation at ser-11 (h3s10ph) by rps6ka4 and rps6ka5 is important during interphase because it enables the transcription of genes following external stimulation, like mitogens, stress, growth factors or uv irradiation and result in the activation of genes, such as c-fos and c-jun.
  Evidence (PMID 15994958; Homo sapiens; Ser 11 phosphorylation of H3 is either activatory and inhibitory as promotes DNA condensation (activatory) and induce transcription (inhibitory).): Phosphorylation at ser-11 (h3s10ph) by rps6ka4 and rps6ka5 is important during interphase because it enables the transcription of genes following external stimulation, like mitogens, stress, growth factors or uv irradiation and result in the activation of genes, such as c-fos and c-jun.
47. RPS6KA1 (Ribosomal protein S6 kinase alpha-1) down-regulates the activity of H3-3A by phosphorylation at Ser11 (TKQTARKsTGGKAPR).
  Evidence (PMID 14625384; Homo sapiens; Ser 11 phosphorylation of H3 is either activatory and inhibitory as promotes DNA condensation (activatory) and induce transcription (inhibitory).): Phosphorylation at ser-11 (h3s10ph) by rps6ka4 and rps6ka5 is important during interphase because it enables the transcription of genes following external stimulation, like mitogens, stress, growth factors or uv irradiation and result in the activation of genes, such as c-fos and c-jun.
  Evidence (PMID 15994958; Homo sapiens; Ser 11 phosphorylation of H3 is either activatory and inhibitory as promotes DNA condensation (activatory) and induce transcription (inhibitory).): Phosphorylation at ser-11 (h3s10ph) by rps6ka4 and rps6ka5 is important during interphase because it enables the transcription of genes following external stimulation, like mitogens, stress, growth factors or uv irradiation and result in the activation of genes, such as c-fos and c-jun.
  Evidence (PMID 10464286; Homo sapiens; Ser 11 phosphorylation of H3 is either activatory and inhibitory as promotes DNA condensation (activatory) and induce transcription (inhibitory).): Phosphorylation at ser-11 (h3s10ph) by rps6ka4 and rps6ka5 is important during interphase because it enables the transcription of genes following external stimulation, like mitogens, stress, growth factors or uv irradiation and result in the activation of genes, such as c-fos and c-jun.
48. RPS6KA3 (Ribosomal protein S6 kinase alpha-3) down-regulates the activity of H3-3A by phosphorylation at Ser11 (TKQTARKsTGGKAPR).
  Evidence (PMID 15994958; Homo sapiens; Ser 11 phosphorylation of H3 is either activatory and inhibitory as promotes DNA condensation (activatory) and induce transcription (inhibitory).): Phosphorylation at ser-11 (h3s10ph) by rps6ka4 and rps6ka5 is important during interphase because it enables the transcription of genes following external stimulation, like mitogens, stress, growth factors or uv irradiation and result in the activation of genes, such as c-fos and c-jun.
  Evidence (PMID 14625384; Homo sapiens; Ser 11 phosphorylation of H3 is either activatory and inhibitory as promotes DNA condensation (activatory) and induce transcription (inhibitory).): Phosphorylation at ser-11 (h3s10ph) by rps6ka4 and rps6ka5 is important during interphase because it enables the transcription of genes following external stimulation, like mitogens, stress, growth factors or uv irradiation and result in the activation of genes, such as c-fos and c-jun.
  Evidence (PMID 10464286; Homo sapiens; Ser 11 phosphorylation of H3 is either activatory and inhibitory as promotes DNA condensation (activatory) and induce transcription (inhibitory).): Phosphorylation at ser-11 (h3s10ph) by rps6ka4 and rps6ka5 is important during interphase because it enables the transcription of genes following external stimulation, like mitogens, stress, growth factors or uv irradiation and result in the activation of genes, such as c-fos and c-jun.
49. RPS6KA5 (Ribosomal protein S6 kinase alpha-5) down-regulates the activity of H3-3A by phosphorylation at Ser11 (TKQTARKsTGGKAPR), Ser29 (ATKAARKsAPSTGGV).
  Evidence (PMID 15994958; Homo sapiens; Ser 11 phosphorylation of H3 is either activatory and inhibitory as promotes DNA condensation (activatory) and induce transcription (inhibitory).): Phosphorylation at ser-11 (h3s10ph) by rps6ka4 and rps6ka5 is important during interphase because it enables the transcription of genes following external stimulation, like mitogens, stress, growth factors or uv irradiation and result in the activation of genes, such as c-fos and c-jun.
  Evidence (PMID 14625384; Homo sapiens; Ser 11 phosphorylation of H3 is either activatory and inhibitory as promotes DNA condensation (activatory) and induce transcription (inhibitory).): Phosphorylation at ser-11 (h3s10ph) by rps6ka4 and rps6ka5 is important during interphase because it enables the transcription of genes following external stimulation, like mitogens, stress, growth factors or uv irradiation and result in the activation of genes, such as c-fos and c-jun.
  Evidence (PMID 10464286; Homo sapiens; Ser 11 phosphorylation of H3 is either activatory and inhibitory as promotes DNA condensation (activatory) and induce transcription (inhibitory).): Phosphorylation at ser-11 (h3s10ph) by rps6ka4 and rps6ka5 is important during interphase because it enables the transcription of genes following external stimulation, like mitogens, stress, growth factors or uv irradiation and result in the activation of genes, such as c-fos and c-jun.
  Evidence (PMID 18508628; Homo sapiens; Ser 27 (29) phosphorylation of H3 isinhibitory as induces transcription.): In addition to ser10, msk was also found to phosphorylate a second site on h3, ser28 (75). It should be noted that while both ser10 and ser28 in h3 are extensively phosphorylated during mitosis, this is independent of msks and is catalysed by aurora kinases. In contrast, msks only phosphorylate a small proportion of the total cellular histone h3 in response to mitogens or stress. The spatial distribution of ser10 and ser28 phosphorylation is very tightly regulated in cells. In vitro, msk1 will phosphorylate one histone h3 molecule on both ser10 and ser28. Surprisingly it has been shown that in cells msk phosphorylates either ser10 or ser28 but not both on individual nucleosomes.
50. DOT1L (Histone-lysine N-methyltransferase, H3 lysine-79 specific) acts, with unknown effect, on H3-3A by methylation at Lys80 (REIAQDFkTDLRFQS).
  Evidence (PMID 12123582; Homo sapiens): HDOT1L Is a Nucleosomal H3-K79-Specific HMTase. We identified a human DOT1-like (DOT1L) protein and demonstrated that this protein possesses intrinsic H3-K79-specific histone methyltransferase (HMTase) activity in vitro and in vivo. Furthermore, we found that K79 methylation level is regulated throughout the cell cycle. By using two different methods, we demonstrate that the K79 methylation level decreases during S phase, reaches its lowest level in G2, increases during M phase, and maintains at a high level during G1 phase.
51. MAPK14 (Mitogen-activated protein kinase 14) acts, with unknown effect, on H3-3A by phosphorylation.
  Evidence (PMID 10806218; Homo sapiens): More importantly, incubation of active erk2 or p38 kinase with h3 protein resulted in phosphorylation of h3 at serine 10 in vitro. These results suggest that erk and p38 kinase are at least two important mediators of phosphorylation of h3 at serine 10.